Left side:
- dimethyl sulfoxide: CHEBI:28262; formula C2H6OS, charge 0; SMILES CS(C)=O
- menaquinol-8: CHEBI:61684; formula C51H74O2, charge 0; SMILES CC(C)=CCC/C(C)=C/CC/C(C)=C/CC/C(C)=C/CC/C(C)=C/CC/C(C)=C/CC/C(C)=C/CC/C(C)=C/Cc1c(C)c(O)c2ccccc2c1O
Right side:
- dimethyl sulfide: CHEBI:17437; formula C2H6S, charge 0; SMILES CSC
- menaquinone-8: CHEBI:44027; formula C51H72O2, charge 0; SMILES CC(C)=CCC/C(C)=C/CC/C(C)=C/CC/C(C)=C/CC/C(C)=C/CC/C(C)=C/CC/C(C)=C/CC/C(C)=C/CC1=C(C)C(=O)c2ccccc2C1=O
- H2O [water]: CHEBI:15377; formula H2O, charge 0; SMILES O
Reaction SMILES (left to right): CS(C)=O.CC(C)=CCC/C(C)=C/CC/C(C)=C/CC/C(C)=C/CC/C(C)=C/CC/C(C)=C/CC/C(C)=C/CC/C(C)=C/CC1=C(O)C2=CC=CC=C2C(O)=C1C>>CSC.CC(C)=CCC/C(C)=C/CC/C(C)=C/CC/C(C)=C/CC/C(C)=C/CC/C(C)=C/CC/C(C)=C/CC/C(C)=C/C/C1=C(\C)C(=O)C2=CC=CC=C2C1=O.[H]O[H]
Status: approved, chemically balanced.

Literature: PMID:8125918

These participants make up RHEA:29203: dimethyl sulfoxide + menaquinol-8 = dimethyl sulfide + menaquinone-8 + H2O
